Benzoylagmatine
KEGG compound C02253

Properties
Formula: C12H18N4O
Exact mass: 234.1481
Mol weight: 234.30

Reactions
Benzoylagmatine + H2O <=> Benzoate + Agmatine (R01425, EC 3.5.1.40)

Cross-references
PubChem: 5316
NIKKAJI: J2.735.677J
